ADP-L-glycero-D-manno-heptose-7-phosphate (cpd16101) in ModelSEED biochemistry

BiGG adphep7p_LD

Formed in:
- ATP + ADP-L-glycero-D-manno-heptose <=> ADP + H+ + ADP-L-glycero-D-manno-heptose-7-phosphate (rxn10972)
Consumed in:
- 2 UDP-glucose + UDP-galactose + ADP-D-glycero-D-manno-heptose + ADP-L-glycero-D-manno-heptose + KDO-lipidIV-A-HP + ADP-L-glycero-D-manno-heptose-7-phosphate <=> 3 ADP + 3 UDP + core-lps-hp (rxn10909)